Data on one enzyme class from the literature (BRENDA)

Reaction and mechanism:
- GTP + 3 H2O = 2-amino-5-formylamino-6-(5-phospho-D-ribosylamino)pyrimidin-4(3H)-one + 2 phosphate (although phosphate is the product of the enzymes phosphohydrolase activity, diphosphate is a likely intermediate); Methanocaldococcus jannaschii [Graham 2002]

Substrates and products:
- beta,gamma-methylene-GTP + H2O -> 2-amino-5-formylamino-6-hydroxy-4-(5-phosphoribosylamino)-pyrimidine + methyl phosphonate; Methanocaldococcus jannaschii [Graham 2002]
- dGTP + H2O -> 2-amino-5-formylamino-6-hydroxy-4-(deoxy-5-phosphoribosylamino)-pyrimidine + phosphate; Methanocaldococcus jannaschii [Graham 2002]
- diphosphate + H2O -> 2 phosphate; Methanocaldococcus jannaschii [Graham 2002]
- GTP + 3 H2O -> 2-amino-5-formylamino-6-(5-phospho-D-ribosylamino)pyrimidin-4(3H)-one + 2 phosphate; Methanocaldococcus jannaschii, Methanocaldococcus jannaschii DSM 2661 [Morrison 2007]
- GTP + H2O -> 2-amino-5-formylamino-6-hydroxy-4-(5-phosphoribosylamino)-pyrimidine + phosphate (product: enzyme has diphosphate phosphohydrolase and GTP cyclohydrolase activities, no activity with 8-bromo-GTP, 8-azido-GTP, alpha,beta-methylene-GTP, ATP, GDP, GMP and XTP); Methanocaldococcus jannaschii [Graham 2002]
- GTP-gamma-S + H2O -> 2-amino-5-formylamino-6-hydroxy-4-(5-phosphoribosylamino)-pyrimidine + ?; Methanocaldococcus jannaschii [Graham 2002]

Metals and ions:
- three metal ions are located in the active site, two of which occupy positions that are analogous to those occupied by divalent metal ions in the structures of a number of palm domain containing proteins, such as DNA polymerase I. Two conserved Asp residues that coordinate the metal ions, which are also found in palm domain containing proteins, are observed in GCH III. Site-directed variants (Asp->Asn) of these residues in GCH III are less active than wild-type. The third metal ion, most likely a potassium ion, is involved in substrate recognition through coordination of O6 of GTP. The arrangement of the metal ions in the active site suggests that GCH III utilizes two metal ion catalysis; Methanocaldococcus jannaschii [Morrison 2007]
- Ca2+ (calcium is detected up to 10fold in molar excess of the protein. Treatment of the protein with Chelex (Na+ form) reduces the Ca2+ to 4fold excess but does not eliminate it); Methanocaldococcus jannaschii [Morrison 2007]
- CoCl2 (45% of Mg2+ diphosphate phosphohydrolase activation); Methanocaldococcus jannaschii [Graham 2002]
- K+ (activates); Methanocaldococcus jannaschii [Morrison 2007]
- K+ (activation of GTP cyclohydrolase activity); Methanocaldococcus jannaschii [Graham 2002]
- Mg2+ (required); Methanocaldococcus jannaschii [Morrison 2007]
- Mg2+ (required for cyclohydrolase activity, maximal activity at 4 mM, no other metal supports full activity, maximal diphosphate phosphohydrolase activity in the presence of 5 mM MgCl2); Methanocaldococcus jannaschii [Graham 2002]
- Mn2+ (7% of Mg2+ activation, 8% of Mg2+ diphosphate phosphohydrolase activation); Methanocaldococcus jannaschii [Graham 2002]
- NH4+ (activates); Methanocaldococcus jannaschii [Morrison 2007]
- Zn(OAc)2 (21% of Mg2+ diphosphate phosphohydrolase activation); Methanocaldococcus jannaschii [Graham 2002]

Activators (+):
- NH4+ (activation of GTP cyclohydrolase activity, maximal activity at 50 mM); Methanocaldococcus jannaschii [Graham 2002]

Inhibitors (-):
- 8-azido-GTP (0.6 mM, 91% inhibition of GTP cyclohydrolase activity, 0.3 mM, 53% inhibition of diphosphate phosphohydrolase activity); Methanocaldococcus jannaschii [Graham 2002]
- 8-bromo-GTP (0.1 mM, 50% inhibition of GTP cyclohydrolase activity, 0.1 mM, 64% inhibition of diphosphate phosphohydrolase activity); Methanocaldococcus jannaschii [Graham 2002]
- alpha,beta-methylene-GTP (0.06 mM, 80% inhibition of GTP cyclohydrolase activity, 0.6 mM, 33% inhibition of diphosphate phosphohydrolase activity); Methanocaldococcus jannaschii [Graham 2002]
- beta,gamma-methylene-GTP (0.6 mM, 34% inhibition of GTP cyclohydrolase activity); Methanocaldococcus jannaschii [Graham 2002]
- diphosphate (inhibition of diphosphate phosphohydrolase activity at high concentrations); Methanocaldococcus jannaschii [Graham 2002]
- GDP (more than 40% inhibition of GTP cyclohydrolase activity); Methanocaldococcus jannaschii [Graham 2002]
- GMP (more than 40% inhibition of GTP cyclohydrolase activity); Methanocaldococcus jannaschii [Graham 2002]
- GTP-gamma-S (0.6 mM, 80% inhibition of GTP cyclohydrolase activity); Methanocaldococcus jannaschii [Graham 2002]
- IMP (0.6 mM, 25% inhibition of GTP cyclohydrolase activity); Methanocaldococcus jannaschii [Graham 2002]
- methylene diphosphate (0.6 mM, 40% inhibition of GTP cyclohydrolase activity, 0.6 mM, 56% inhibition of diphosphate phosphohydrolase activity); Methanocaldococcus jannaschii [Graham 2002]
- NaF (0.06 mM, 55% inhibition of diphosphate phosphohydrolase activity); Methanocaldococcus jannaschii [Graham 2002]
- phosphate (0.6 mM, 25% inhibition of GTP cyclohydrolase activity); Methanocaldococcus jannaschii [Graham 2002]
- tripolyphosphate (0.6 mM, 50% inhibition of GTP cyclohydrolase activity, 0.05 mM, 52% inhibition of diphosphate phosphohydrolase activity); Methanocaldococcus jannaschii [Graham 2002]
- XTP (0.6 mM, 52% inhibition of GTP cyclohydrolase activity); Methanocaldococcus jannaschii [Graham 2002]

Ki:
- 0.187 mM for diphosphate; Methanocaldococcus jannaschii [Graham 2002]

KM:
- 0.054 mM for GTP (pH 8.0, 70°C, GTP cyclohydrolase activity); Methanocaldococcus jannaschii [Graham 2002]
- 0.063 mM for GTP (pH 8.0, 70°C, diphosphate phosphohydrolase activity); Methanocaldococcus jannaschii [Graham 2002]

kcat:
- 0.35 s-1 for GTP (pH 8.0, 70°C, GTP cyclohydrolase activity); Methanocaldococcus jannaschii [Graham 2002]
- 0.5 s-1 for GTP (pH 8.0, 70°C, diphosphate phosphohydrolase activity); Methanocaldococcus jannaschii [Graham 2002]

Specific activity:
- 0.39 µmol/min/mg (recombinant enzyme); Methanocaldococcus jannaschii [Graham 2002]

Variants:
- H136Q (approx. 7 and 15% of wild-type GTP cyclohydrolase and diphosphate phosphohydrolase activity, respectively); Methanocaldococcus jannaschii [Graham 2002]

Subunits:
- homotetramer (each monomer is composed of an N- and a C-terminal domain that adopt nearly superimposible structures, suggesting that the protein has arisen by gene duplication); Methanocaldococcus jannaschii [Morrison 2007]
- trimer (3 * 30275, deduced from nucleotide sequence); Methanocaldococcus jannaschii [Graham 2002]
- trimer (3 * 30359, MALDI-TOF mass spectrometry); Methanocaldococcus jannaschii [Graham 2002]
- trimer (3 * 37000, SDS-PAGE); Methanocaldococcus jannaschii [Graham 2002]

Molecular weight:
- 30275 Da (3 * 30275, deduced from nucleotide sequence); Methanocaldococcus jannaschii [Graham 2002]
- 30359 Da (3 * 30359, MALDI-TOF mass spectrometry); Methanocaldococcus jannaschii [Graham 2002]
- 37000 Da (3 * 37000, SDS-PAGE); Methanocaldococcus jannaschii [Graham 2002]
- 98300 Da (gel filtration); Methanocaldococcus jannaschii [Graham 2002]

pH optimum:
- 8-9 (GTP hydrolase and diphosphate phosphohydrolase activity); Methanocaldococcus jannaschii [Graham 2002]

Temperature optimum:
- 70 °C (GTP hydrolase and diphosphate phosphohydrolase activity); Methanocaldococcus jannaschii [Graham 2002]

Storage:
- 4°C, 50 mM TAPS/KOH, pH 8.0, 150 mM KCl, 9 weeks, 20% loss of activity; Methanocaldococcus jannaschii [Graham 2002]

Crystal structure:
- large square orthorhombic crystals containing the enzyme/GTP complex are obtained when both GTP and K+ is present in the crystallization drop and when Mg2+ is absent; Methanocaldococcus jannaschii [Morrison 2007]

Cloning:
- expression in Escherichia coli; Methanocaldococcus jannaschii [Graham 2002]
- overexpressed in Escheriochia coli; Methanocaldococcus jannaschii [Morrison 2007]

Purification:
- heating, streptomycin, Mono Q, Sephacryl, recombinant enzyme; Methanocaldococcus jannaschii [Graham 2002]

Enzyme: EC 3.5.4.29: GTP cyclohydrolase IIa.
BRENDA pathways: flavin biosynthesis
KEGG pathways: Riboflavin metabolism
MetaCyc pathways: flavin biosynthesis II (archaea)
Protein:
- gch3 (Q57609); Methanocaldococcus jannaschii, Methanocaldococcus jannaschii DSM 2661 [Morrison 2007]
- gch3 (Q57609) (hyperthermophilic euryarcheon); Methanocaldococcus jannaschii [Graham 2002]
Names used:
- GCH III; Methanocaldococcus jannaschii [Morrison 2007]
- GTP cyclohydrolase III; Methanocaldococcus jannaschii [Morrison 2007]
- MJ0145 (locus name); Methanocaldococcus jannaschii [Morrison 2007]

References:
[Graham 2002] Graham, D.E.; Xu, H.; White, R.H. A member of a new class of GTP cyclohydrolases produces formylaminopyrimidine nucleotide monophosphates (2002), Biochemistry, 41, 15074-15084.
[Morrison 2007] Morrison, S.D.; Roberts, S.A.; Zegeer, A.M.; Montfort, W.R., Bandarian, V. A new use for a familiar fold: the X-ray crystal structure of GTP-bound GTP cyclohydrolase III from Methanocaldococcus jannaschii reveals a two metal ion catalytic mechanism (2007), Biochemistry, 47, 230-242.